Text mining of the figure suggests these Homo sapiens genes: PDK1, YBX1, YWHAZ, TEAD4, PTEN

Caption: circRNA-miRNA-PI3K/AKT regulatory networks in human gastric cancer. Schematic overview illustrating the contribution of circRNAs and miRNAs to the dysregulation of the PI3K/AKT signaling pathway in gastric cancer. The circGRAMD1B/miR-130a-3p axis suppresses the tumor suppressors PTEN and p21, thereby promoting the proliferation, migration, and invasion of gastric cancer cells. Notably, p21 functions as a cyclin/CDK inhibitor that is closely linked to PI3K/AKT pathway activity. In parallel, the tumor-suppressive miR-375 negatively regulates PDK1, leading to the attenuation of PI3K/AKT signaling. Several oncogenic circRNAs, including circ0008035, circSERPINE2, and circUBA1, act as miR-375 sponges, relieving the repression of the miR-375/PDK1/PI3K/AKT axis and promoting gastric cancer cell growth, survival, and motility. Additionally, circNRIP1 functions as a miRNA sponge that targets miR-149-5p. Functional studies demonstrated that circNRIP1 knockdown reduced AKT1 expression, a validated miR-149-5p target, an effect that was reversed by miR-149-5p inhibition. Collectively, these interactions highlight the role of circRNAs in promoting gastric carcinogenesis through the coordinated modulation of the PI3K/AKT signaling pathway
Paper: Revisiting potential role of metformin in the circRNA-miRNA-mRNA axis: translational medicine perspectives in gastrointestinal cancer. Juan A. Godoy, et al. Discov Oncol. 2026 Dec;17(NA). PMC13172205, F3
Pathway figure: circRNA-miRNA-PI3K/AKT regulatory networks in human gastric cancer
